Glycan: (Gal)5 (GlcNAc)5 (S)9
KEGG glycan G06159

## Properties
Mass: 2565.3
Composition: (Gal)5 (GlcNAc)5 (S)9

## Cross-references
CCSD
GlyTouCan: G73126AH
JCGGDB: JCGG-STR012229
